# APG1, MPBQ/MSBQ methyltransferase (Arabidopsis thaliana)

Lipid-related gene in the LIPID MAPS Proteome Database (LMP009673). Gene ID 825516. UniProt Q9LY74.

Synonyms: ALBINO OR PALE GREEN MUTANT 1; APG1; E37; IEP37; INNER ENVELOPE PROTEIN 37; VITAMIN E DEFECTIVE 3; VTE3
Alternate names: MPBQ/MSBQ methyltransferase
EC Number: 2.1.1.295
Summary: Encodes a MPBQ/MSBQ methyltransferase located in the chloroplast inner envelope membrane. Mutant plants lack plastoquinone (PQ), suggesting that the APG1 protein is involved in the methylation step of PQ biosynthesis. The gene product is also involved in tocopherol (vitamin E) biosynthesis.
Catalytic Activity: S-adenosyl-L-methionine + 2-methyl-6- phytylbenzene-1,4-diol = S-adenosyl-L-homocysteine + 2,3-dimethyl- 6-phytylbenzene-1,4-diol. {ECO:0000269 PubMed:14508009}.
Catalytic Activity: S-adenosyl-L-methionine + 2-methyl-6-all- trans-nonaprenylbenzene-1,4-diol = S-adenosyl-L-homocysteine + plastoquinol. {ECO:0000269 PubMed:14508009}.
Catalytic Activity: S-adenosyl-L-methionine + 6-geranylgeranyl-2- methylbenzene-1,4-diol = S-adenosyl-L-homocysteine + 6- geranylgeranyl-2,3-dimethylbenzene-1,4-diol. {ECO:0000269 PubMed:14508009}.
Disruption Phenotype: Pale green seedlings that are lethal when grown on normal conditions. {ECO:0000269 PubMed:14508009}.
Function: Involved in a key methylation step in both tocopherols (vitamin E) and plastoquinone synthesis. Catalyzes the conversion of 2-methyl-6-phytyl-1,4-hydroquinone (MPBQ) to 2,3-dimethyl-6- phytyl-1,4-hydroquinone (DMPQ, a substrate for tocopherol cyclase), and 2-methyl-6-solanyl-1,4-benzoquinone (MSBQ) to plastoquinone. {ECO:0000269 PubMed:14508009}.
Pathway: Cofactor biosynthesis; tocopherol biosynthesis.
Similarity: Belongs to the class I-like SAM-binding methyltransferase superfamily. MPBQ/MBSQ MT family. {ECO:0000255 PROSITE-ProRule:PRU01069}.
Subcellular Location: Plastid, chloroplast inner membrane {ECO:0000269 PubMed:20194502}; Single-pass membrane protein {ECO:0000269 PubMed:20194502}. Note=The transmembrane domain is sufficient to direct stop-transfer insertion and topology in the inner envelope membrane. {ECO:0000269 PubMed:20194502}.
KEGG pathways: Biosynthesis of secondary metabolites; Metabolic pathways; Ubiquinone and other terpenoid-quinone biosynthesis
GO function: 2-methyl-6-phytyl-1,4-benzoquinone methyltransferase activity (IDA); S-adenosylmethionine-dependent methyltransferase activity (ISS)
GO process: plastoquinone biosynthetic process (IMP); vitamin E biosynthetic process (IMP)
GO component: chloroplast (IDA); chloroplast envelope (IDA); chloroplast inner membrane (ISS); integral component of membrane (IEA); plastid (IDA)
Domains: Methyltransferase type 11; S-adenosyl-L-methionine-dependent methyltransferase